Sarma2012 - Interaction topologies of MAPK cascade (M4_K2_PSEQ_short_duration_signal) (BioModels MODEL1204280032)

Publication: PMID 22748295

Sarma2012 - Interaction topologies of MAPK cascade (M4_K2_PSEQ_short_duration_signal)
The paper presents the various interaction topologies between the kinases and phosphatases of MAPK cascade. They are represented as M1, M2, M3 and M4. The kinases of the cascades are MKKK, MKK and MK, and Phos1, Phos2 and Phos3 are phosphatases of the system. All three kinases in a M1 type network have specific phosphatases Phos1, Phos2 and Phos3 for the dephosphorylation process. In a M2 type system, kinases MKKK and MKK are dephosphorylated by Phos1 and MK is dephosphorylated by Phos2. The architecture of system like M3 is such that MKKK gets dephosphorylated by Phos1, whereas Phos2 dephosphorylates both MKK and MK. Finally, the MAPK cascade exhibiting more complex design of interaction such as M4 is such that MKKK and MKK are dephosphorylated by Phos1 whereas MKK and MK are dephosphorylated by Phos2. In addition, as it is plausible that the kinases can sequester their respective phosphatases by binding to them, this is considered in the design of the systems (PSEQ-sequestrated system; USEQ-Unsequestrated system). The robustness of different interaction designs of the systems is checked, considering both MichaelisMenten type kinetics (K1) and elementary mass action kinetics (K2). In the living systems, the MAPK cascade transmit both short and long duration signals where short duration signals trigger proliferation and long duration signals trigger cell differentiation. These signal variants are considered to interpret the systems behaviour. It is also tested how the robustness and signal response behaviour of K2 models are affected when K2 assumes quasi steady state (QSS). The combinations of the above variants resulted in 40 models (MODEL1204280001-40). All these 40 models are available from BioModels Database .
Models that correspond to type M4 with mass-action kinetics K2, in four condition 1) USEQ [ MODEL1204280020 - M4_K2_USEQ], 2) PSEQ [ MODEL1204280024 - M4_K2_PSEQ], 3) QSS_USEQ [ MODEL1204280036 - M4_K2_QSS_USEQ] and 4) QSS_PSEQ [ MODEL1204280040 - M4_K2_QSS_PSEQ] are available from the curated branch. The remaining 36 models can be accessed from the non-curated branch.
This model [ MODEL1204280032 - M4_K2_PSEQ_short_duration_signal] correspond to type M4 with mass action kinetics K2, in short_duration_signal and PSEQ (sequestrated ) condition. This model can accessed from the non-curated branch of BioModels Database .
This model is described in the article:
Different designs of kinase-phosphatase interactions and phosphatase sequestration shapes the robustness and signal flow in the MAPK cascade.
Sarma U, Ghosh I.
BMC Syst Biol. 2012 Jul 2;6(1):82.
Abstract:
ABSTRACT:
BACKGROUND: The three layer mitogen activated protein kinase (MAPK) signaling cascade exhibits different designs of interactions between its kinases and phosphatases. While the sequential interactions between the three kinases of the cascade are tightly preserved, the phosphatases of the cascade, such as MKP3 and PP2A, exhibit relatively diverse interactions with their substrate kinases. Additionally, the kinases of the MAPK cascade can also sequester their phosphatases. Thus, each topologically distinct interaction design of kinases and phosphatases could exhibit unique signal processing characteristics, and the presence of phosphatase sequestration may lead to further fine tuning of the propagated signal. RESULTS:
We have built four models of the MAPK cascade, each model with identical kinase-kinase interactions but unique kinases-phosphatases interactions. Our simulations unravelled that MAPK cascade's robustness to external perturbations is a function of nature of interaction between its kinases and phosphatases. The cascade's output robustness was enhanced when phosphatases were sequestrated by their target kinases. We uncovered a novel implicit/hidden negative feedback loop from the phosphatase MKP3 to its upstream kinase Raf-1, in a cascade resembling the B cell MAPK cascade. Notably, strength of the feedback loop was reciprocal to the strength of phosphatases' sequestration and stronger sequestration abolished the feedback loop completely. An experimental method to verify the presence of the feedback loop is also proposed. We further showed, when the models were activated by transient signal, memory (total time taken by the cascade output to reach its unstimulated level after removal of signal) of a cascade was determined by the specific designs of interaction among its kinases and phosphatases. CONCLUSIONS:
Differences in interaction designs among the kinases and phosphatases can differentially shape the robustness and signal response behaviour of the MAPK cascade and phosphatase sequestration dramatically enhances the robustness to perturbations in each of the cascade. An implicit negative feedback loop was uncovered from our analysis and we found that strength of the negative feedback loop is reciprocally related to the strength of phosphatase sequestration. Duration of output phosphorylation in response to a transient signal was also found to be determined by the individual cascade's kinase-phosphatase interaction design.

Compartments: compartment (size 1)

Species
- MK: symbol species_1; initial 1200
- MKK-PP: symbol species_2; initial 0
- MK_MKK-PP: symbol species_3; initial 0
- MK-P: symbol species_4; initial 0
- MK-P_MKK-PP: symbol species_5; initial 0
- MK-PP: symbol species_6; initial 0
- MKK: symbol species_7; initial 1200
- MKKK-P: symbol species_8; initial 0
- MKK_MKKK-P: symbol species_9; initial 0
- MKK-P: symbol species_10; initial 0
- MKK-P_MKKK-P: symbol species_11; initial 0
- MKK-PP_P2: symbol species_12; initial 0
- P2: symbol species_13; initial 200
- MKK-P_P2: symbol species_14; initial 0
- MKK_P2: symbol species_15; initial 0
- MKKK: symbol species_16; initial 300
- MKKK_Sig: symbol species_17; initial 0
- Sig: symbol species_18; initial 10
- MKKK-P_P1: symbol species_19; initial 0
- P1: symbol species_20; initial 100
- MK-PP_P2: symbol species_21; initial 0
- MK-P_P2: symbol species_22; initial 0
- MK_P2: symbol species_23; initial 0
- MKK-PP_P1: symbol species_24; initial 0
- MKK-P_P1: symbol species_25; initial 0
- MKK_P1: symbol species_26; initial 0
- MKKK_P1: symbol species_27; initial 0

Reactions
1. 15: MK + MKK-PP <=> MK_MKK-PP
   modifiers: MK, MKK-PP, MK_MKK-PP
   rate = compartment_1 * (k1 * species_1 * species_2 - k2 * species_3)
   with k1 = 0.02, k2 = 1
2. 16: MK_MKK-PP => MK-P + MKK-PP
   modifier: MK_MKK-PP
   rate = compartment_1 * k1 * species_3
   with k1 = 0.01
3. 17: MK-P + MKK-PP <=> MK-P_MKK-PP
   modifiers: MK-P, MKK-PP, MK-P_MKK-PP
   rate = compartment_1 * (k1 * species_4 * species_2 - k2 * species_5)
   with k1 = 0.032, k2 = 1
4. 18: MK-P_MKK-PP => MK-PP + MKK-PP
   modifier: MK-P_MKK-PP
   rate = compartment_1 * k1 * species_5
   with k1 = 15
5. 19: MK-PP + P2 <=> MK-PP_P2
   modifiers: MK-PP, P2, MK-PP_P2
   rate = compartment_1 * (k1 * species_6 * species_13 - k2 * species_21)
   with k1 = 0.045, k2 = 1
6. 20: MK-PP_P2 => MK-P + P2
   modifier: MK-PP_P2
   rate = compartment_1 * k1 * species_21
   with k1 = 0.092
7. 21: MK-P + P2 <=> MK-P_P2
   modifiers: MK-P, P2, MK-P_P2
   rate = compartment_1 * (k1 * species_4 * species_13 - k2 * species_22)
   with k1 = 0.01, k2 = 1
8. 22: MK-P_P2 => MK_P2
   modifier: MK-P_P2
   rate = compartment_1 * k1 * species_22
   with k1 = 0.5
9. 23: MK_P2 <=> MK + P2
   modifiers: MK_P2, MK, P2
   rate = compartment_1 * (k1 * species_23 - k2 * species_1 * species_13)
   with k1 = 0.086, k2 = 0.005
10. 6: MKK + MKKK-P <=> MKK_MKKK-P
   modifiers: MKK, MKKK-P, MKK_MKKK-P
   rate = compartment_1 * (k1 * species_7 * species_8 - k2 * species_9)
   with k1 = 0.02, k2 = 1
11. 7: MKK_MKKK-P => MKK-P + MKKK-P
   modifier: MKK_MKKK-P
   rate = compartment_1 * k1 * species_9
   with k1 = 0.01
12. 8: MKK-P + MKKK-P <=> MKK-P_MKKK-P
   modifiers: MKK-P, MKKK-P, MKK-P_MKKK-P
   rate = compartment_1 * (k1 * species_10 * species_8 - k2 * species_11)
   with k1 = 0.032, k2 = 1
13. 9: MKK-P_MKKK-P => MKK-PP + MKKK-P
   modifier: MKK-P_MKKK-P
   rate = compartment_1 * k1 * species_11
   with k1 = 15
14. 10_P2: MKK-PP + P2 <=> MKK-PP_P2
   modifiers: MKK-PP, P2, MKK-PP_P2
   rate = compartment_1 * (k1 * species_2 * species_13 - k2 * species_12)
   with k1 = 0.045, k2 = 1
15. 11_P2: MKK-PP_P2 => MKK-P + P2
   modifier: MKK-PP_P2
   rate = compartment_1 * k1 * species_12
   with k1 = 0.092
16. 12_P2: MKK-P + P2 <=> MKK-P_P2
   modifiers: MKK-P, P2, MKK-P_P2
   rate = compartment_1 * (k1 * species_10 * species_13 - k2 * species_14)
   with k1 = 0.01, k2 = 1
17. 13_P2: MKK-P_P2 => MKK_P2
   modifier: MKK-P_P2
   rate = compartment_1 * k1 * species_14
   with k1 = 0.5
18. 14_P2: MKK_P2 <=> MKK + P2
   modifiers: MKK_P2, MKK, P2
   rate = compartment_1 * (k1 * species_15 - k2 * species_7 * species_13)
   with k1 = 0.086, k2 = 0.005
19. 1: MKKK + Sig <=> MKKK_Sig
   modifiers: MKKK, Sig, MKKK_Sig
   rate = compartment_1 * (k1 * species_16 * species_18 - k2 * species_17)
   with k1 = 0.02, k2 = 1
20. 2: MKKK_Sig => MKKK-P + Sig
   modifier: MKKK_Sig
   rate = compartment_1 * k1 * species_17
   with k1 = 1
21. 3: MKKK-P + P1 <=> MKKK-P_P1
   modifiers: MKKK-P, P1, MKKK-P_P1
   rate = compartment_1 * (k1 * species_8 * species_20 - k2 * species_19)
   with k1 = 0.02, k2 = 1
22. 4: MKKK-P_P1 => MKKK_P1
   modifier: MKKK-P_P1
   rate = compartment_1 * k1 * species_19
   with k1 = 0.5
23. 10_P1: MKK-PP + P1 <=> MKK-PP_P1
   modifiers: MKK-PP, P1, MKK-PP_P1
   rate = compartment_1 * (k1 * species_2 * species_20 - k2 * species_24)
   with k1 = 0.045, k2 = 1
24. 11_P1: MKK-PP_P1 => MKK-P + P1
   modifier: MKK-PP_P1
   rate = compartment_1 * k1 * species_24
   with k1 = 0.092
25. 12_P1: MKK-P + P1 <=> MKK-P_P1
   modifiers: MKK-P, P1, MKK-P_P1
   rate = compartment_1 * (k1 * species_10 * species_20 - k2 * species_25)
   with k1 = 0.01, k2 = 1
26. 13_P1: MKK-P_P1 => MKK_P1
   modifier: MKK-P_P1
   rate = compartment_1 * k1 * species_25
   with k1 = 0.5
27. 14_P1: MKK_P1 <=> MKK + P1
   modifiers: MKK_P1, MKK, P1
   rate = compartment_1 * (k1 * species_26 - k2 * species_7 * species_20)
   with k1 = 0.086, k2 = 0.005
28. 5: MKKK_P1 <=> MKKK + P1
   modifiers: MKKK_P1, MKKK, P1
   rate = compartment_1 * (k1 * species_27 - k2 * species_16 * species_20)
   with k1 = 0.086, k2 = 0.005

Parameters
parameter_1 (quantity_1) = 0

Events
- 1: when time >= 600, set species_18 = 0, species_17 = 0